Pathway figure: Skeletal Muscle Hypertrophy after Aerobic Exercise Training
Paper: Skeletal Muscle Hypertrophy after Aerobic Exercise Training. Adam R. Konopka, et al. Exerc Sport Sci Rev. ;42(2):53-61. PMC4523889, F3
Text mining of the figure suggests these Homo sapiens genes: FOXO3, MTOR, FBXO32, PPARGC1A, TRIM63

Caption: In a condensed model, aerobic exercise training alters key intracellular signaling pathways and mRNA expression related to both skeletal muscle protein metabolism (e.g., FOXO3a, myostatin) () and mitochondrial dynamics and proliferation () that may be associated with skeletal muscle hypertrophy. Reduced myostatin, a negative regulator of growth, appears to promote a positive protein balance through the AKT-mTOR pathway and increased muscle protein synthesis (MPS). When phosphorylated, FOXO3a is excluded from the nucleus, which inhibits the transcription of ubiquitin E3 ligases, MuRF-1 and Atrogin-1. Reduction of MuRF-1 and Atrogin-1 may assist in lowering muscle protein breakdown (MPB) and promote a positive net protein balance. Emerging evidence () proposes that PGC-1α inhibits FOXO3a expression therefore lowering muscle catabolism and increasing mitochondrial biogenesis as observed after aerobic exercise training. Collectively, increased mitochondrial dynamics and abundance may lead to improved mitochondrial energetics (i.e., reduced ROS, increased ATP), which have been hypothesized to modulate MPB and MPS. Aerobic exercise appears to alter MPB and MPS to create a positive muscle protein balance and skeletal muscle growth; however, further research is needed to fully elucidate the mechanisms associated with these hypotheses. ROS = reactive oxygen species, ATP = adenosine triphosphate, P = phosphorylation.
